XMP biosynthesis via salvage pathway in Streptococcus pyogenes serotype M6 (strain ATCC BAA-946 / MGAS10394)

Class: Purine metabolism

Sub-pathway: XMP from xanthine
Step 1 of 1: Xanthine phosphoribosyltransferase, gene xpt (M6_Spy0854), UniProt Q5XC74, EC 2.4.2.22
  XMP + diphosphate = xanthine + 5-phospho-alpha-D-ribose 1-diphosphate [RHEA:10800]
  Location: Cytoplasm
  Evidence for the pathway: by sequence model
